BLCAP: pathway-derived functional interactions
Reactome functional interaction network. Organism: Homo sapiens.

- BLCAP is acted on by [expression control] RAD21.